Organism: Homo sapiens

Ligands in cell-cell communication lists:
1. CE(18:1(11Z)): listed by MetaLinksDB; metabolite inhibition

Receptor: KCNA10
Protein name: Potassium voltage-gated channel subfamily A member 10